Organism: Homo sapiens

Regulation collected from pathway and interaction resources:
- CSNK2A1 (Casein kinase II subunit alpha) acts on [this gene product] [ACSN, HINT, HPRD, HuRI, IntAct, PhosphoPoint, Wang; PMID 10671551, 10747897, 10837139, 11689703, 11972058, 16707567, 17374729, 20558317, 20976471, 21285348, 21506126, 33961781, 10806215, 32296183]
- CSNK2B (Casein kinase II subunit beta) acts on [this gene product] [ACSN, Wang; PMID 10671551, 10747897, 10837139, 11689703, 11972058, 16707567, 17374729, 20558317, 20976471, 21285348, 21506126]
- DAB2 (Disabled homolog 2) inhibits (majority of sources) or activates [this gene product] [ACSN, CancerCellMap, Cui2007, HPRD, NetPath, SPIKE, SignaLink3, Wang; PMID 15518237, 17318175, 19561074, 19581931, 20460648, 21304492, 21498506, 12805222, 16713569, 21071413, 23331499]
- CSNK1E (Casein kinase I isoform epsilon) inhibits [this gene product] [CancerCellMap, Cui2007, HINT, HPRD, HuRI, IntAct, PhosphoPoint, PhosphoSite, SIGNOR, SPIKE, Wang; PMID 10535959, 25910212, 25416956, 32296183, 24993822, 27486244]
- MARK2 (Serine/threonine-protein kinase MARK2) activates [this gene product] [ACSN, HPRD, PhosphoPoint, SPIKE; PMID 16707567, 17721078, 21285348, 11433294, 20215527]
- NKD1 (Protein naked cuticle homolog 1) inhibits (majority of sources) or activates [this gene product] [Cui2007, HINT, HPRD, HuRI, SIGNOR, SPIKE, SignaLink3, Wang; PMID 11274398, 15064403, 20858476, 19956716, 23331499]
- CSNK1D (Casein kinase I isoform delta) acts on [this gene product] [ACSN, HPRD, IntAct, PhosphoPoint, SPIKE; PMID 21316585, 16189514, 25416956]
- LRRFIP2 (Leucine-rich repeat flightless-interacting protein 2) activates [this gene product] [SIGNOR, SignaLink3; PMID 15677333, 20006983, 23331499]
- LRRK2 (Leucine-rich repeat serine/threonine-protein kinase 2) activates [this gene product] [Lit-BM-17, SIGNOR; PMID 19625296, 23754980]
- MARK1 (Serine/threonine-protein kinase MARK1) activates [this gene product] [SignaLink3; PMID 11433294, 23331499]
- RYK (Inactive tyrosine-protein kinase RYK) activates [this gene product] [SIGNOR, SignaLink3; PMID 15454084, 23331499]
- CSNK2A1+CSNK2B complex activates [this gene product] [SPIKE; PMID 10806215]
- FZD1 (Frizzled-1) activates [this gene product] [SIGNOR, Wang; PMID 23151663]
- FZD2 (Frizzled-2) activates [this gene product] [SIGNOR, Wang; PMID 23151663]
- FZD4 (Frizzled-4) activates [this gene product] [SIGNOR, Wang; PMID 27096005]
- FZD5 (Frizzled-5) activates [this gene product] [SIGNOR, Wang; PMID 23151663]
- KHSRP (Far upstream element-binding protein 2) inhibits [this gene product] [SIGNOR; PMID 2848118]
- NEK2 (Serine/threonine-protein kinase Nek2) acts on [this gene product] [ELM, PhosphoSite; PMID 27486244]
- PRICKLE1 (Prickle-like protein 1) inhibits [this gene product] [SPIKE, Wang; PMID 17030191]
- SDC4 (Syndecan-4) activates [this gene product] [SIGNOR; PMID 23151663]
- WDFY3 (WD repeat and FYVE domain-containing protein 3) inhibits [this gene product] [SIGNOR; PMID 27008544]
- Signalling regulators without a cited paper, each inhibits [this gene product]: CSNK1G1, NKD2, SENP2 [Wang]
- Signalling regulators without a cited paper, each activates [this gene product]: FZD10, FZD3, FZD6, FZD7, FZD8, FZD9, GNAO1, GNAQ, ROR2 [Wang]; SOCS3 [Cui2007, Wang]
- Phosphorylation at Thr15 by NEK2 [PhosphoSite]
- Phosphorylation at Ser280 by CSNK1E [PhosphoSite, SIGNOR; PMID 24993822]; NEK2 [PhosphoSite]
- Phosphorylation at Ser311 by CSNK1E [PhosphoSite, SIGNOR; PMID 24993822]
- Phosphorylation at Ser611 by CSNK1E [PhosphoSite]
- Phosphorylation at Ser612 by CSNK1E [PhosphoSite]
- Phosphorylation at Ser633 by CSNK1E [PhosphoSite]
- Phosphorylation at Ser636 by CSNK1E [PhosphoSite]
- Phosphorylation at Ser639 by CSNK1E [PhosphoSite]
- Phosphorylation at Ser642 by CSNK1E [PhosphoSite]
- Phosphorylation at Ser643 by CSNK1E [PhosphoSite]; NEK2 [PhosphoSite]
- Phosphorylation at Ser697 by NEK2 [PhosphoSite]
- Binding partners, no direction known: AXIN1 [HPRD, NetPath, Wang; PMID 12805222]; BAHD1 [HPRD, HuRI, IntAct, SPIKE; PMID 16189514, 32296183]; CAMK2A [Cui2007, Wang]; CCNK [HPRD, SPIKE; PMID 16189514, 16713569]; DIDO1 [HPRD, SPIKE; PMID 16189514]; DPPA2 [HPRD, SPIKE; PMID 16189514]; DVL1 [CancerCellMap, Cui2007, HINT, HPRD, IntAct, Lit-BM-17, MPPI, Wang; PMID 10330181]; [this gene product] [HINT, HPRD, NetPath; PMID 24643799, 36949045, 10330181, 12805222]; EPS8 [Cui2007, Wang]; KAT7 [HPRD, SPIKE; PMID 16189514]; KLHL12 [ELM, HINT, HPRD, HuRI, IntAct, SPIKE; PMID 16547521, 22826439, 32032490, 32574548, 16189514, 32296183, 16713569]; LNX1 [HPRD, SPIKE; PMID 16189514, 16713569]; LY6H [HPRD, SPIKE; PMID 16169070]; PITX1 [HPRD, HuRI, IntAct, SPIKE; PMID 16189514, 32296183]; PPM1A [HPRD, MPPI; PMID 10644691]; PPP2CA [CancerCellMap, Cui2007, HPRD, SPIKE, Wang; PMID 10644691]; PRPF3 [HPRD, InnateDB, SPIKE; PMID 16189514]; SNX22 [HPRD, HuRI, SPIKE; PMID 16189514]; SYT6 [HuRI, IntAct; PMID 25416956, 32296183]; TNFAIP8L1 [HPRD, HuRI, IntAct; PMID 16189514, 32296183]; VANGL1 [HINT, HPRD, SPIKE, Wang; PMID 15456783, 33961781]; VANGL2 [SPIKE, Wang; PMID 15456783]; WT1 [HINT, IntAct, Lit-BM-17, SPIKE; PMID 27229929, 19447967, 21900206]; YTHDC1 [HuRI, IntAct; PMID 25416956, 32296183]; ZBTB48 [HPRD, HuRI, IntAct, SPIKE; PMID 16189514, 32296183]; ZNF408 [HPRD, HuRI, IntAct, SPIKE; PMID 16189514, 32296183]

Intercellular roles and location: intracellular
NetPath pathways: Wnt
SignaLink pathways: Receptor tyrosine kinase; WNT

Target: DVL3
Identifier: Q92997
Protein name: Segment polarity protein dishevelled homolog DVL-3